MNXR173406: Cyanoglycoside glucohydrolase

Reaction: alpha-D-glucose + Cyanohydrin = Cyanoglycoside + H2O
Mass and charge balanced.
Compounds:
- alpha-D-glucose (MNXM1105027; chebi:17925), C6H12O6, charge 0, SMILES OC[C@H]1O[C@H](O)[C@H](O)[C@@H](O)[C@@H]1O
- Cyanohydrin (MNXM728224; seedM:cpd12754), C2HNO*2, charge 0, SMILES [*]C([*])(O)C#N
- Cyanoglycoside (MNXM7214; chebi:3980), C8H11NO6*2, charge 0, SMILES [*]C([*])(C#N)O[C@@H]1O[C@H](CO)[C@@H](O)[C@H](O)[C@H]1O
- H2O (WATER; mnx:WATER), H2O, charge 0, SMILES [H]O[H]
EC numbers: 3.2.1.21 (beta-glucosidase)

The same reaction in each source database:
- ModelSEED rxn15502 (Cyanoglycoside glucohydrolase; R04949): H2O + Cyanoglycoside = Cyanohydrin + alpha-D-Glucose
